Consolidation of Cancer Registry and Administrative Claims Data on Cancer Diagnosis and Treatment in the US Military Health System
Consolidation of Cancer Registry and Administrative Claims Data on Cancer Diagnosis and Treatment in the US Military Health System. Yvonne L. Eaglehouse, et al. JCO Clin Cancer Inform. 2020;4:CCI.20.00043. PMC7608597, AF2

Evaluation and consolidation of breast cancer surgery information for 15,666 patients with consolidated cancer diagnosis records in the Department of Defense Central Cancer Registry (CCR) and Military Health System Data Repository (MDR) linked databases: Military Cancer Epidemiology Data System (MilCanEpi). (†) Other records available for cancer diagnosis, cancer treatment, or noncancer medical care for data source that does not contain the variable under comparison. (‡) Logical order determined by considering the same variable being compared between the databases (eg, diagnosis dates from both) or different variables being compared, either within the same database or between two databases; order of diagnosis and treatment variables compared with tumor site–specific clinical guidelines; reasonable expectations as a result of clinical working procedures (eg, surgery to remove tumor tissue prior to pathology for diagnosis); and reasonable time frame for diagnosis or treatment determined by clinical practice (eg, primary treatment within 6 months of diagnosis). (§) Both information and date retained from records selected via this pathway (eg, if CCR is the data source containing the information, then the date is also selected from CCR for analysis). (††) MDR data source for cancer treatment. See Methods for more detail.
